MNXR132263: glucuronosyltransferase

Reaction: UDP (MNXM1102128) + Unknown (MNXM1104963) = UDP-alpha-D-glucuronate (MNXM1104890) + 4-tert-Octylphenol (MNXM37737)
Not balanced or not checked.
EC numbers: 2.4.1.17 (glucuronosyltransferase)

The same reaction in each source database:
- SABIO-RK 13712: UDPglucuronate + 4-tert-Octylphenol = Unknown + UDP
